Left side:
- L-methioninamide [L-methioninamide(1+)]: CHEBI:747586; formula C5H13N2OS, charge 1
- H2O [water]: CHEBI:15377; formula H2O, charge 0; SMILES O
Right side:
- L-methionine [L-methionine zwitterion]: CHEBI:57844; formula C5H11NO2S, charge 0; SMILES CSCC[C@H]([NH3+])C(=O)[O-]
- NH4(+) [ammonium]: CHEBI:28938; formula H4N, charge 1; SMILES [NH4+]
Status: approved, chemically balanced.

Literature: PMID:15066172

These participants make up RHEA:87191: L-methioninamide + H2O = L-methionine + NH4(+)
Specific form of: a monocarboxylic acid amide + H2O = a monocarboxylate + NH4(+) (RHEA:12020)
